MNXR202984: reaction in the MetaNetX namespace

Reaction: hexadecanoyl-CoA (MNXM1106160) + phytol (MNXM2712) = hexadecanoate phytyl ester (MNXM1129707) + CoA (MNXM727276)
Mass and charge balanced.
Compounds:
- hexadecanoyl-CoA (MNXM1106160; chebi:57379), C37H62N7O17P3S, charge -4, SMILES CCCCCCCCCCCCCCCC(=O)SCCNC(=O)CCNC(=O)[C@H](O)C(C)(C)COP(=O)([O-])OP(=O)([O-])OC[C@H]1O[C@@H](N2C=NC3=C2N=CN=C3N)[C@H](O)[C@@H]1OP(=O)([O-])[O-]
- phytol (MNXM2712; chebi:17327), C20H40O, charge 0, SMILES C/C(=C\CO)CCC[C@H](C)CCC[C@H](C)CCCC(C)C
- hexadecanoate phytyl ester (MNXM1129707; chebi:177022), C36H70O2, charge 0, SMILES CCCCCCCCCCCCCCCC(=O)OC/C=C(\C)CCC[C@H](C)CCC[C@H](C)CCCC(C)C
- CoA (MNXM727276; chebi:57287), C21H32N7O16P3S, charge -4, SMILES CC(C)(COP(=O)([O-])OP(=O)([O-])OC[C@H]1O[C@@H](N2C=NC3=C2N=CN=C3N)[C@H](O)[C@@H]1OP(=O)([O-])[O-])[C@@H](O)C(=O)NCCC(=O)NCCS

The same reaction in each source database:
- Rhea 79171: phytol + hexadecanoyl-CoA = hexadecanoate phytyl ester + CoA
